Pathway figure: DIETARY HYPERGLYCEMIA, GLYCEMIC INDEX AND METABOLIC RETINAL DISEASES
Paper: DIETARY HYPERGLYCEMIA, GLYCEMIC INDEX AND METABOLIC RETINAL DISEASES. Chung-Jung Chiu, et al. Prog Retin Eye Res. ;30(1):18-53. PMC4005015, Fig. 7
Automatic matches of the figure's words to Homo sapiens gene names (unchecked): PRKCZ, TGFB1, ARNT, NOS3, PGF, PRKCE, ARNT2, VEGFC, PRKCG, HIF1A, EDN1, HIF3A, NFKB1, VEGFD, PRKCH, PRKCA, PRKCI, SERPINE1, PRKD3, PRKCD, VEGFB, EPAS1, PRKCB, VEGFA, PRKCQ

Caption: The pathogenic consequences of hyperglycemic PKC through activating transcription factors for a wide range of proteins, including cytokines. Many transcription factors, such as NF-κB, are activated through hyperglycemia-induced PKC activation, resulting in oxidatives stress, increased vaso-permeability, angiogenesis, vascular occlusion, capillary occlusion, and abnormal blood flow, etc.
